A compound

Properties
Formula: C18H24ClN3O
Exact mass: 333.1608
Mol weight: 333.85

Classification
Pesticides > Pesticides > Insecticides > Pyrazole insecticides

The compound described above: Tebufenpyrad
KEGG compound C11126
Also called: 1H-Pyrazole-5-carboxamide, 4-chloro-N-((4-(1,1-dimethylethyl)phenyl)methyl)-3-ethyl-1-methyl-

Cross-references
CAS: 119168-77-3
PubChem: 13308
NIKKAJI: J364.797H
